One subsystem of Recon3D, a genome-scale metabolic model of Homo sapiens, version 3.01: 49 reactions and 30 genes.

reaction | equation | compartment | EC | gene rule | PMID
Aminoacetone:Oxygen Oxidoreductase (Deaminating) (Flavin-Containing) | H2O + Oxygen + Ammonioacetone → Hydrogen Peroxide + Ammonium + Methylglyoxal | cytosol | 1.4.3.6 | AOC3 | 10328770, 12878330
Choline Dehydrogenase (FAD Acceptor), Mitochondrial | FAD + Choline → FADH2 + Betaine Aldehyde | mitochondrion | 1.1.99.1 | CHDH | 15321791
Betaine-Aldehyde Dehydrogenase, Mitochondrial | H2O + NAD+ + Betaine Aldehyde → 2 H+ + NADH + Glycine Betaine | mitochondrion | 1.2.1.8 | - | 15321791
Dimethylglycine Dehydrogenase, Mitochondrial | H2O + FAD + N,N-Dimethylglycine → FADH2 + Formaldehyde + Sarcosine | mitochondrion | 1.5.99.2 | DMGDH | 10767172, 1123190
Glycine Hydroxymethyltransferase, Reversible, Mitochondrial | 5,6,7,8-Tetrahydrofolate + L-Serine ⇌ H2O + Glycine + 5,10-Methylenetetrahydrofolate | mitochondrion | 2.1.2.1 | SHMT2 or SHMT1 | 8505317, 8611185, 9038835
5-Aminolevulinate Synthase | H+ + Glycine + Succinyl Coenzyme A → CoA + CO2 + 5-Amino-4-Oxopentanoate | mitochondrion | 2.3.1.37 | ALAS2 or GCAT or ALAS1 or ALAS1 | 2263504
Glycine-Cleavage Complex (Lipoamide), Mitochondrial | H+ + Glycine + Lipoamide ⇌ CO2 + S-Aminomethyldihydrolipoamide | mitochondrion | 1.4.4.2 | AMT and DLD and GLDC and GCSH | 15355973
Glycine-Cleavage System (Lipoamide) Irreversible, Mitochondrial | 5,6,7,8-Tetrahydrofolate + S-Aminomethyldihydrolipoamide → Ammonium + 5,10-Methylenetetrahydrofolate + Dihydrolipoamide | mitochondrion | 2.1.2.10 | AMT and DLD and GLDC and GCSH | 15355973
Glycine-Cleavage Complex (Lipoamide), Mitochondrial | NAD+ + Dihydrolipoamide ⇌ H+ + NADH + Lipoamide | mitochondrion | 2.1.2.10 | AMT and DLD and GLDC and GCSH | 15355973
Glycine-Cleavage Complex (Lipoylprotein), Mitochondrial | H+ + Glycine + Lipoylprotein ⇌ CO2 + S-Aminomethyldihydrolipoylprotein | mitochondrion | 2.1.2.10 | AMT and DLD and GLDC and GCSH | 15355973
Glycine-Cleavage Complex (Lipoylprotein) Irreversible, Mitochondrial | 5,6,7,8-Tetrahydrofolate + S-Aminomethyldihydrolipoylprotein → Ammonium + 5,10-Methylenetetrahydrofolate + Dihydrolipolprotein | mitochondrion | 2.1.2.10 | AMT and DLD and GLDC and GCSH | 15355973
Glycine-Cleavage Complex (Lipoylprotein), Mitochondrial | NAD+ + Dihydrolipolprotein ⇌ H+ + NADH + Lipoylprotein | mitochondrion | 1.8.1.4 | AMT and DLD and GLDC and GCSH | 15355973
Glycine C-Acetyltransferase | Acetyl Coenzyme A + Glycine ⇌ CoA + L-2-Amino-3-Oxobutanoic Acid | mitochondrion | 2.3.1.29 | GCAT | 10712613
L-2-Amino-3-Oxobutanoate Decarboxylation, Mitochondrial (Spontaneous) | H+ + L-2-Amino-3-Oxobutanoic Acid → CO2 + Ammonioacetone | mitochondrion | 1.1.1.381 | - | 12097150
Glycine N-Acyltransferase | 3-Methylbut-2-Enoyl Coenzyme A + Glycine ⇌ H+ + CoA + 3-Methylcrotonoylglycine | mitochondrion | 2.3.1.13 | GLYAT | 11406611, 657530
Glycine N-Acyltransferase | Glycine + Arachidonoyl Coenzyme A ⇌ H+ + CoA + N-Arachidonoylglycinate | mitochondrion | 2.3.1.13 | GLYAT | 10079066, 10903396
Glycine N-Acyltransferase | Isovaleryl Coenzyme A + Glycine ⇌ H+ + CoA + Isovalerylglycine | mitochondrion | 2.3.1.13 | GLYAT | 3707752
Glycine N-Acyltransferase | 2-Methylbutanoyl Coenzyme A + Glycine ⇌ H+ + CoA + 2-Methylbutyrylglycine | mitochondrion | 2.3.1.13 | GLYAT | 3707752
Glycine N-Acyltransferase | Isobutyryl Coenzyme A + Glycine ⇌ H+ + CoA + Isobutyrylglycine | mitochondrion | 2.3.1.13 | GLYAT | 3707752
Acetylation of Glycine | Acetyl Coenzyme A + Glycine → H+ + CoA + Acetyl-Glycine | mitochondrion | - | - | 24816252
Formation of Propionyl-Glycine | Propanoyl Coenzyme A + Glycine ⇌ H+ + CoA + Propionyl-Glycine | mitochondrion | 2.3.1.13 | GLYAT | -
Formation of Tiglylglycine | 2-Methylcrotonoyl Coenzyme A + Glycine ⇌ H+ + CoA + Tiglyl Glycine | mitochondrion | 2.3.1.13 | GLYAT | -
Phosphoglycerate Dehydrogenase | NAD+ + 3-Phospho-D-Glycerate → H+ + NADH + 3-Phosphonatooxypyruvate | cytosol | 1.1.1.95 | PHGDH | 10713460
Phosphoserine Transaminase | L-Glutamate + 3-Phosphonatooxypyruvate → 2-Oxoglutarate + O-Phospho-L-Serine | cytosol | 2.6.1.52 | PSAT1 or PSAT1 | 12633500
Phosphoserine Phosphatase (L-Serine) | H2O + O-Phospho-L-Serine → Orthophosphate + L-Serine | cytosol | 3.1.3.3 | PSPHP1 or PSPH | 9188776, 9573387
L-Serine Hydro-Lyase | L-Serine → H2O + 2-Aminoacrylic Acid | cytosol | 4.3.1.17 | SDS | 2674117
2-Aminoacrylate Hydrolysis | H2O + 2-Aminoacrylic Acid → Ammonium + Pyruvate | cytosol | 4.3.1.17 | SDS | 500639
L-Serine:Pyruvate Aminotransferase | Pyruvate + L-Serine → L-Alanine + 3-Hydroxypyruvate | cytosol | 2.6.1.51 | AGXT | 10347152, 6469715
Hydroxypyruvate Aldose-Ketose-Isomerase | 3-Hydroxypyruvate → Tartronate Semialdehyde | cytosol | 5.3.1.22 | HYI | -
Glycine Hydroxymethyltransferase, Reversible | L-Serine + 5,6,7,8-Tetrahydrofolate ⇌ H2O + Glycine + 5,10-Methylenetetrahydrofolate | cytosol | 2.1.2.1 | SHMT1 or SHMT1 | 8505317, 8611185, 9038835
Glycine N-Methyltransferase | S-Adenosyl-L-Methionine + Glycine → H+ + S-Adenosyl-L-Homocysteine + Sarcosine | cytosol | 2.1.1.20 | GNMT | 10843803, 11810299
N, N-Dimethylglycine:Electron-Transfer Flavoprotein Oxidoreductase (Demethylating) | H+ + NADPH + Formaldehyde + Sarcosine ⇌ H2O + NADP+ + N,N-Dimethylglycine | cytosol | 1.5.8.4 | PDPR or DMGDH | -
Formation of Hexanoyl-Glycine | Glycine + Hexanoyl Coenzyme A (N-C6:0Coenzyme A) → H+ + CoA + Hexanoyl-Glycine | cytosol | 2.3.1.13 | GLYAT | 500826, 8283379, 22133302, 8725270
Formation of Suberyl-Glycine | Glycine + Suberyl Coenzyme A → H+ + CoA + Suberyl-Glycine | cytosol | 2.3.1.13 | GLYAT | 2775902, 947635
Sarcosine Oxidase, Peroxisomal | Oxygen + H2O + Sarcosine → Hydrogen Peroxide + Glycine + Formaldehyde | peroxisome | 1.5.3.1 | PIPOX | 10642506
Glycine Oxidase, Perixosomal | Oxygen + H2O + Glycine → Hydrogen Peroxide + Glyoxylate + Ammonium | peroxisome | 1.4.3.19, 1.4.3.3 | - | 9038835
Serine-Pyruvate Aminotransferase (Irreversible), Peroxisomal | Pyruvate + L-Serine → L-Alanine + 3-Hydroxypyruvate | peroxisome | 2.6.1.44 | AGXT | 10960483, 9783918
Acetylation of Threonine | Acetyl Coenzyme A + L-Threonine → H+ + CoA + Acetyl-Threonine | mitochondrion | - | - | 24816252
Acetylation of Homoserine | Acetyl Coenzyme A + L-Homoserine → H+ + CoA + Acetylhomoserine | mitochondrion | - | - | 24816252
HMR_4696 | NAD+ + Choline → H+ + NADH + Betaine Aldehyde | cytosol | 1.1.99.1 | CHDH | -
P-Cumic Alcohol:NAD+ Oxidoreductase | H2O + NAD+ + Betaine Aldehyde ⇌ 2 H+ + NADH + Glycine Betaine | cytosol | 1.2.1.8 | ALDH7A1 | 10505788, 7646513
Betaine-Homocysteine S-Methyltransferase | L-Homocysteine + Glycine Betaine → N,N-Dimethylglycine + L-Methionine | cytosol | 2.1.1.5 | BHMT2 or BHMT | 9281325
P-Cumic Alcohol:NADP+ Oxidoreductase | H2O + NADP+ + Betaine Aldehyde ⇌ 2 H+ + NADPH + Glycine Betaine | cytosol | 1.2.1.8 | ALDH7A1 | 10505788, 7646513
Glycolate:Oxygen 2-Oxidoreductase | Oxygen + Glycolate → Hydrogen Peroxide + Glyoxylate | cytosol | 1.1.3.15 | HAO1 or HAO2 | -
ATP:L-Homoserine O-Phosphotransferase | ATP + L-Homoserine → H+ + ADP + O-Phosphonato-L-Homoserine | cytosol | 2.7.1.39 | - | -
Threonine Synthase | H2O + O-Phosphonato-L-Homoserine → Orthophosphate + L-Threonine | cytosol | 4.2.3.1 | THNSL1 | -
L-Threonine Deaminase | L-Threonine → Ammonium + 2-Oxobutanoate | cytosol | 4.3.1.19 | SDS or SDSL | 12361482
2-Oxobutanoate Dehydrogenase, Cytosolic | NAD+ + 2-Oxobutanoate + CoA → NADH + CO2 + Propanoyl Coenzyme A | cytosol | 1.2.7.2 | - | -
HMR_4284 | L-Threonine → Acetaldehyde + Glycine | cytosol | 3.1.1.13 | - | -

Genes: SDS, AOC3, ALAS2, GCAT, ALAS1, BHMT2, BHMT, CHDH, DMGDH, AMT, DLD, GLDC, GCSH, SHMT2, SHMT1, GNMT, PHGDH, PIPOX, AGXT, ALDH7A1, GLYAT, PSAT1, PSPHP1, PSPH, THNSL1, SDSL, HYI, PDPR, HAO1, HAO2

Subsystem: Glycine, serine, alanine, and threonine metabolism